# NECTIN4 interactions
KEGG network element N01952, Homo sapiens
Type: Reference

[Definition]
NECTIN1/4 == NECTIN4 -> AFDN

[Steps]
(1) NECTIN1/4 (NECTIN1, NECTIN4) forms a complex with NECTIN4.
(2) NECTIN4 activates AFDN.

[Genes]
  NECTIN1; nectin cell adhesion molecule 1 (GeneID 5818)
  NECTIN4; nectin cell adhesion molecule 4 (GeneID 81607)
  AFDN; afadin, adherens junction formation factor (GeneID 4301)

[Network maps]
  IgSF CAM signaling (nt06546)

[Pathways]
  IGSF CAM signaling (hsa04517)

[References]
  Hermans D et al. Nectins and Nectin-like molecules drive vascular development and barrier function. Angiogenesis 26:349-362 (2023) doi:10.1007/s10456-023-09871-y
  Hermans D et al. Nectin Family Ligands Trigger Immune Effector Functions in Health and Autoimmunity. Biology (Basel) 12:biology12030452 (2023) doi:10.3390/biology12030452
